Lead
Oncorhynchus mykiss, Comparative Toxicogenomics Database, MeSH D007854

Lead results in increased expression of mRNA:
- MT1X, MTB (PMID 17948801)
